TBC1D13: pathway-derived functional interactions
Reactome functional interaction network. Organism: Homo sapiens.

TBC1D13 acts on [activation] RAB35.